RHEA:80791: (R)-styrene oxide + H2O = (R)-styrene glycol

Participants:
- (R)-styrene oxide: CHEBI:45389; formula C8H8O, charge 0; SMILES c1ccc([C@@H]2CO2)cc1
- H2O [water]: CHEBI:15377; formula H2O, charge 0; SMILES O
- (R)-styrene glycol: CHEBI:231713; formula C8H10O2, charge 0; SMILES OC[C@H](O)c1ccccc1
Reaction SMILES (left to right): C1=CC=C([C@@H]2CO2)C=C1.[H]O[H]>>OC[C@H](O)C1=CC=CC=C1
Status: approved, chemically balanced.
Gene Ontology function: GO:0004301 epoxide hydrolase activity
Specific form of: an epoxide + H2O = an ethanediol (RHEA:19037)

Enzymes curated in Swiss-Prot (1 proteins, 1 organisms):
- Caballeronia sordidicola (Burkholderia sordidicola): PAMC26510_32755, Epoxide hydrolase (A0A242M8J4; experimental; PMID:38423431)

Literature: PMID:38423431
